Relations of Homo sapiens SARS1 in PhosphoSitePlus, through Pathway Commons

SARS1 has its phosphorylation controlled by ATM [PMID 17525332, 33351793]; ATR [PMID 17525332, 33351793].